Curated lipid reactions of one Mus musculus enzyme (SwissLipids):

1. malonyl-CoA + (5Z,8Z,11Z,14Z)-eicosatetraenoyl-CoA + H+ => 3-oxo-(7Z,10Z,13Z,16Z)-docosatetraenoyl-CoA + CO2 + CoA (RHEA:36476)
2. malonyl-CoA + H+ + (7Z,10Z,13Z,16Z)-docosatetraenoyl-CoA => CoA + CO2 + 3-oxo-(9Z,12Z,15Z,18Z)-tetracosatetraenoyl-CoA (RHEA:36480)
3. (5Z,8Z,11Z,14Z,17Z)-eicosapentaenoyl-CoA + malonyl-CoA + H+ => CO2 + CoA + 3-oxo-(7Z,10Z,13Z,16Z,19Z)-docosapentaenoyl-CoA (RHEA:36484)
4. (7Z,10Z,13Z,16Z,19Z)-docosapentaenoyl-CoA + malonyl-CoA + H+ => CoA + CO2 + 3-oxo-(9Z,12Z,15Z,18Z,21Z)-tetracosapentaenoyl-CoA (RHEA:36492)

The entry described above is Elovl2 (Very long chain fatty acid elongase 2, Q9JLJ4), Mus musculus.